Ortholog: cysteine uptake transport protein
KEGG ortholog K26604
Symbol: cyuP

[Functional classification]
KEGG Orthology (KO) > Brite Hierarchies > Protein families: signaling and cellular processes > Transporters
Transporters > Other transporters > Electrochemical potential-driven transporters

[Genes in model organisms]
Escherichia coli K-12 MG1655: cyuP

[Cross-references]
COG: COG0814
TC: 2.A.42.2.4

[References]
Loddeke M et al. Anaerobic Cysteine Degradation and Potential Metabolic Coordination in Salmonella enterica and Escherichia coli. J Bacteriol 199:JB.00117-17 (2017) doi:10.1128/JB.00117-17
Shimada T et al. Transcription factor DecR (YbaO) controls detoxification of L-cysteine in Escherichia coli. Microbiology (Reading) 162:1698-1707 (2016) doi:10.1099/mic.0.000337
